Curated chemical-gene interactions, Comparative Toxicogenomics Database
Organism: Rattus norvegicus

The compound results in decreased expression of mRNA:
- Col1a1, Ibsp, Runx2, Spp1 (PMID 26111760)

The compound results in increased expression of protein:
- Pth (PMID 12399635)

Interactions in context:
- 6-N,N-diethyl-beta,gamma-dibromomethylene-D-ATP inhibits the reaction [[Warfarin co-treated with the compound] results in decreased phosphorylation of AKT1 protein] (PMID 22659116)
- [Warfarin co-treated with the compound] results in decreased phosphorylation of AKT1 protein (PMID 22659116)
- linalool inhibits the reaction [[the compound co-treated with Adenine] results in increased expression of CAT protein] (PMID 30466616)
- [the compound co-treated with Adenine] results in increased expression of CAT protein (PMID 30466616)
- [Calcium co-treated with the compound] affects the localization of CYCS protein (PMID 15985439)
- Cyclosporine inhibits the reaction [[Calcium co-treated with the compound] affects the localization of CYCS protein] (PMID 15985439)
- Nicotine inhibits the reaction [[Calcium co-treated with the compound] affects the localization of CYCS protein] (PMID 15985439)
- FGF23 protein affects the abundance of the compound (PMID 12851820)
- [Ascorbic Acid co-treated with the compound] results in increased expression of RUNX2 mRNA (PMID 21613385)
- linalool inhibits the reaction [[the compound co-treated with Adenine] results in increased expression of RUNX2 mRNA] (PMID 30466616)
- [the compound co-treated with Adenine] results in increased expression of RUNX2 mRNA (PMID 30466616)
- linalool inhibits the reaction [[the compound co-treated with Adenine] results in increased expression of SLC20A1 mRNA] (PMID 30466616)
- [the compound co-treated with Adenine] results in increased expression of SLC20A1 mRNA (PMID 30466616)
- SLC20A1 protein results in increased transport of the compound (PMID 18586044, 31886722)
- SLC20A2 protein results in increased transport of the compound (PMID 18586044, 31886722)
- SLC34A1 protein results in increased transport of the compound (PMID 18586044)
- SLC34A1 protein results in increased uptake of [Uranium binds to the compound] (PMID 16476458)
- Arsenates inhibits the reaction [SLC34A2 protein results in increased transport of the compound] (PMID 18586044)
- SLC34A2 protein results in increased transport of the compound (PMID 18586044)
- SLC34A3 protein results in increased transport of the compound (PMID 18586044)
- linalool inhibits the reaction [[the compound co-treated with Adenine] results in increased expression of SPP1 mRNA] (PMID 30466616)
- [the compound co-treated with Adenine] results in increased expression of SPP1 mRNA (PMID 30466616)

Effects on cell and tissue processes:
- the compound results in increased cell population proliferation, in Parathyroid Glands (PMID 14633156)
- [Chlorides deficiency results in decreased cellular phosphate ion homeostasis] which results in decreased export of the compound, in Aorta, Muscle, Smooth, Vascular, Cells, Cultured (PMID 31886722)
- [4,4'-Diisothiocyanostilbene-2,2'-Disulfonic Acid results in decreased high-affinity phosphate transmembrane transporter activity] which results in decreased uptake of the compound, in Aorta, Muscle, Smooth, Vascular, Cells, Cultured (PMID 31886722)
- [4-Acetamido-4'-isothiocyanatostilbene-2,2'-disulfonic Acid results in decreased high-affinity phosphate transmembrane transporter activity] which results in decreased uptake of the compound, in Aorta, Muscle, Smooth, Vascular, Cells, Cultured (PMID 31886722)
- [Arsenates results in decreased high-affinity phosphate transmembrane transporter activity] which results in decreased uptake of the compound, in Aorta, Muscle, Smooth, Vascular, Cells, Cultured (PMID 31886722)
- [Bicarbonates results in decreased high-affinity phosphate transmembrane transporter activity] which results in decreased uptake of the compound, in Aorta, Muscle, Smooth, Vascular, Cells, Cultured (PMID 31886722)
- [Foscarnet results in decreased high-affinity phosphate transmembrane transporter activity] which results in decreased uptake of the compound, in Aorta, Muscle, Smooth, Vascular, Cells, Cultured (PMID 31886722)
- [Sulfates results in decreased high-affinity phosphate transmembrane transporter activity] which results in decreased uptake of the compound, in Aorta, Muscle, Smooth, Vascular, Cells, Cultured (PMID 31886722)
- linalool inhibits the reaction [[[the compound co-treated with Adenine] affects lipid catabolic process] which results in increased abundance of Malondialdehyde], in Aorta (PMID 30466616)
- [the compound co-treated with Adenine] affects lipid catabolic process, in Aorta (PMID 30466616)
- [[the compound co-treated with Adenine] affects lipid catabolic process] which results in increased abundance of Malondialdehyde, in Aorta (PMID 30466616)
- [Saccharin affects metabolic process] which results in decreased abundance of the compound, in Plasma (PMID 35588986)
- the compound results in increased mitochondrial ATP transmembrane transport, in Insulin-Secreting Cells, Cell Line, Tumor, Mitochondria (PMID 23939247)
- Atorvastatin inhibits the reaction [[Dexamethasone affects phosphate ion homeostasis] which results in decreased abundance of the compound], in Serum (PMID 38971901)
- [[bentazone co-treated with Dicamba] results in decreased phosphate ion homeostasis] which results in increased abundance of the compound, in Serum (PMID 25863332)
- Calcifediol inhibits the reaction [[Theophylline results in decreased phosphate ion homeostasis] which results in increased abundance of the compound], in Urine (PMID 26851681)
- [Dexamethasone affects phosphate ion homeostasis] which results in decreased abundance of the compound, in Serum (PMID 38971901)
- [Dicamba results in decreased phosphate ion homeostasis] which results in increased abundance of the compound, in Serum (PMID 25863332)
- [Immunotoxins results in decreased phosphate ion homeostasis] which results in increased abundance of the compound, in Serum (PMID 32866523)
- [sodium arsenate results in decreased phosphate ion homeostasis] which results in decreased abundance of the compound, in Serum (PMID 24562057)
- [Theophylline results in decreased phosphate ion homeostasis] which results in increased abundance of the compound, in Urine (PMID 26851681)
- [Sodium Chloride results in increased phosphate ion transmembrane transporter activity] which results in increased uptake of the compound, in Aorta, Muscle, Smooth, Vascular, Cells, Cultured (PMID 31886722)
- the compound results in increased pH reduction, in Insulin-Secreting Cells, Cell Line, Tumor, Mitochondria (PMID 23939247)
- Diphosphates inhibits the reaction [the compound results in decreased positive regulation of alkaline phosphatase activity], in Mesenchymal Stem Cells, Cells, Cultured (PMID 26111760)
- the compound results in decreased positive regulation of alkaline phosphatase activity, in Mesenchymal Stem Cells, Cells, Cultured (PMID 26111760)
- Diphosphates inhibits the reaction [the compound results in increased positive regulation of bone mineralization], in Mesenchymal Stem Cells, Cells, Cultured (PMID 26111760)
- the compound results in increased positive regulation of bone mineralization, in Mesenchymal Stem Cells, Cells, Cultured (PMID 26111760)
- [the compound results in increased positive regulation of bone mineralization] which results in increased abundance of Hydroxyapatites, in Mesenchymal Stem Cells, Cells, Cultured (PMID 26111760)
- the compound results in increased positive regulation of mitochondrial membrane potential, in Insulin-Secreting Cells, Cell Line, Tumor, Mitochondria (PMID 23939247)
- [Calcium co-treated with the compound] results in decreased regulation of mitochondrial membrane potential, in Brain, Mitochondria (PMID 15985439)
- Cyclosporine inhibits the reaction [[Calcium co-treated with the compound] results in decreased regulation of mitochondrial membrane potential], in Brain, Mitochondria (PMID 15985439)
- Nicotine promotes the reaction [[Calcium co-treated with the compound] results in decreased regulation of mitochondrial membrane potential], in Brain, Mitochondria (PMID 15985439)
- Melatonin inhibits the reaction [[Tenofovir affects renal phosphate excretion] which results in decreased abundance of the compound], in Serum (PMID 33146023)
- Melatonin inhibits the reaction [[Tenofovir affects renal phosphate excretion] which results in increased abundance of the compound], in Urine (PMID 33146023)
- [Tenofovir affects renal phosphate excretion] which results in decreased abundance of the compound, in Serum (PMID 33146023)
- [Tenofovir affects renal phosphate excretion] which results in increased abundance of the compound, in Urine (PMID 33146023)
- Melatonin inhibits the reaction [[Tenofovir affects renal tubular secretion] which results in decreased abundance of the compound], in Serum (PMID 33146023)
- Melatonin inhibits the reaction [[Tenofovir affects renal tubular secretion] which results in increased abundance of the compound], in Urine (PMID 33146023)
- [Tenofovir affects renal tubular secretion] which results in decreased abundance of the compound, in Serum (PMID 33146023)
- [Tenofovir affects renal tubular secretion] which results in increased abundance of the compound, in Urine (PMID 33146023)
- [4,4'-Diisothiocyanostilbene-2,2'-Disulfonic Acid results in decreased sodium:phosphate symporter activity] which results in decreased uptake of the compound, in Aorta, Muscle, Smooth, Vascular, Cells, Cultured (PMID 31886722)
- [4-Acetamido-4'-isothiocyanatostilbene-2,2'-disulfonic Acid results in decreased sodium:phosphate symporter activity] which results in decreased uptake of the compound, in Aorta, Muscle, Smooth, Vascular, Cells, Cultured (PMID 31886722)
- [Arsenates results in decreased sodium:phosphate symporter activity] which results in decreased uptake of the compound, in Aorta, Muscle, Smooth, Vascular, Cells, Cultured (PMID 31886722)

Compound: Phosphates (MeSH D010710)
